Pathway: isopentenyl diphosphate biosynthesis via DXP pathway
Organism: Chlamydia trachomatis serovar L2b (strain UCH-1/proctitis)

Class: Isoprenoid biosynthesis

Sub-pathway: isopentenyl diphosphate from 1-deoxy-D-xylulose 5-phosphate
Step 1 of 6: 1-deoxy-D-xylulose 5-phosphate reductoisomerase, gene dxr (CTLon_0322), UniProt B0BB58, EC 1.1.1.267
  1-deoxy-D-xylulose 5-phosphate + NADPH + H(+) => 2-C-methyl-D-erythritol 4-phosphate + NADP(+) [RHEA:13717]
  Cofactors: Mg(2+), Mn(2+)
  Evidence for the pathway: by sequence model
Step 2 of 6: 2-C-methyl-D-erythritol 4-phosphate cytidylyltransferase, gene ispD (CTLon_0718), UniProt B0BCA0, EC 2.7.7.60
  2-C-methyl-D-erythritol 4-phosphate + CTP + H(+) = 4-CDP-2-C-methyl-D-erythritol + diphosphate [RHEA:13429]
  Function: Catalyzes the formation of 4-diphosphocytidyl-2-C-methyl-D-erythritol from CTP and 2-C-methyl-D-erythritol 4-phosphate (MEP).
  Evidence for the pathway: by sequence model
Step 3 of 6: 4-diphosphocytidyl-2-C-methyl-D-erythritol kinase, gene ispE (CTLon_0174), UniProt B0BAR0, EC 2.7.1.148
  4-CDP-2-C-methyl-D-erythritol + ATP = 4-CDP-2-C-methyl-D-erythritol 2-phosphate + ADP + H(+) [RHEA:18437]
  Function: Catalyzes the phosphorylation of the position 2 hydroxy group of 4-diphosphocytidyl-2C-methyl-D-erythritol.
  Evidence for the pathway: by sequence model
Step 4 of 6: 2-C-methyl-D-erythritol 2,4-cyclodiphosphate synthase, gene ispF (CTLon_0689), UniProt B0BC71, EC 4.6.1.12
  4-CDP-2-C-methyl-D-erythritol 2-phosphate = 2-C-methyl-D-erythritol 2,4-cyclic diphosphate + CMP [RHEA:23864]
  Cofactors: a divalent metal cation
  Evidence for the pathway: by sequence model
Step 5 of 6: 4-hydroxy-3-methylbut-2-en-1-yl diphosphate synthase (flavodoxin), gene ispG (CTLon_0308), UniProt B0BB44, EC 1.17.7.3
  (2E)-4-hydroxy-3-methylbut-2-enyl diphosphate + oxidized [flavodoxin] + H2O + 2 H(+) = 2-C-methyl-D-erythritol 2,4-cyclic diphosphate + reduced [flavodoxin] [RHEA:43604]
  Cofactors: [4Fe-4S] cluster
  Function: Converts 2C-methyl-D-erythritol 2,4-cyclodiphosphate (ME-2,4cPP) into 1-hydroxy-2-methyl-2-(E)-butenyl 4-diphosphate.
  Evidence for the pathway: by sequence model
Step 6 of 6: 4-hydroxy-3-methylbut-2-enyl diphosphate reductase, gene ispH (CTLon_0234), UniProt B0BAX0, EC 1.17.7.4
  isopentenyl diphosphate + 2 oxidized [2Fe-2S]-[ferredoxin] + H2O = (2E)-4-hydroxy-3-methylbut-2-enyl diphosphate + 2 reduced [2Fe-2S]-[ferredoxin] + 2 H(+) [RHEA:24488]
  dimethylallyl diphosphate + 2 oxidized [2Fe-2S]-[ferredoxin] + H2O = (2E)-4-hydroxy-3-methylbut-2-enyl diphosphate + 2 reduced [2Fe-2S]-[ferredoxin] + 2 H(+) [RHEA:24825]
  Cofactors: [4Fe-4S] cluster
  Function: Catalyzes the conversion of 1-hydroxy-2-methyl-2-(E)-butenyl 4-diphosphate (HMBPP) into a mixture of isopentenyl diphosphate (IPP) and dimethylallyl diphosphate (DMAPP). Acts in the terminal step of the DOXP/MEP pathway for isoprenoid precursor biosynthesis.
  Evidence for the pathway: by sequence model
